Pathway: L-serine biosynthesis
Organism: Haemophilus ducreyi (strain 35000HP / ATCC 700724)

Class: Amino-acid biosynthesis

Sub-pathway: L-serine from 3-phospho-D-glycerate
Step 2 of 3: Phosphoserine aminotransferase, gene serC (HD_1382), UniProt Q7VLP0, EC 2.6.1.52
  O-phospho-L-serine + 2-oxoglutarate = 3-phosphooxypyruvate + L-glutamate [RHEA:14329]
  4-(phosphooxy)-L-threonine + 2-oxoglutarate = (R)-3-hydroxy-2-oxo-4-phosphooxybutanoate + L-glutamate [RHEA:16573]
  Cofactors: pyridoxal 5'-phosphate
  Location: Cytoplasm
  Function: Catalyzes the reversible conversion of 3-phosphohydroxypyruvate to phosphoserine and of 3-hydroxy-2-oxo-4-phosphonooxybutanoate to phosphohydroxythreonine.
  Evidence for the pathway: by sequence model
